Target: S100A2
Organism: Homo sapiens
Identifier: P29034
Protein name: Protein S100-A2

Regulation collected from pathway and interaction resources:
- TP53 (Cellular tumor antigen p53) activates S100A2 [HPRD, IntAct, SPIKE, Wang; PMID 15941720, 20591429, 31837246, 18431400]
- STUB1 (E3 ubiquitin-protein ligase CHIP) inhibits S100A2 [SIGNOR; PMID 23344957]
- Signalling regulators without a cited paper, each activates S100A2: TP63, TP73 [Wang]
- TP53 (Cellular tumor antigen p53) induces transcription of S100A2 [DoRothEA-A, DoRothEA-reviews, ExTRI, NTNU.Curated, PAZAR, ReMap, DoRothEA confidence A; PMID 10094469, 18388131, 18431400, 21394211, 22747445, 24556685]
- TP73 (Tumor protein p73) induces transcription of S100A2 [ExTRI, HTRIdb, NTNU.Curated; PMID 16449968, 21245298]
- AR (Androgen receptor) regulates transcription of S100A2 [HTRIdb; PMID 20610535]
- BRCA1 (Breast cancer type 1 susceptibility protein) induces transcription of S100A2 [NTNU.Curated, TRRUST; PMID 24556685]
- FOSB+JUN complex induces transcription of S100A2 [ExTRI, NTNU.Curated; PMID 22747445]
- FOSB+JUNB complex induces transcription of S100A2 [ExTRI, NTNU.Curated; PMID 22747445]
- FOSB+JUND complex induces transcription of S100A2 [ExTRI, NTNU.Curated; PMID 22747445]
- FOSL1+JUN complex induces transcription of S100A2 [ExTRI, NTNU.Curated; PMID 22747445]
- FOSL1+JUNB complex induces transcription of S100A2 [ExTRI, NTNU.Curated; PMID 22747445]
- FOSL1+JUND complex induces transcription of S100A2 [ExTRI, NTNU.Curated; PMID 22747445]
- FOSL2+JUN complex induces transcription of S100A2 [ExTRI, NTNU.Curated; PMID 22747445]
- FOSL2+JUNB complex induces transcription of S100A2 [ExTRI, NTNU.Curated; PMID 22747445]
- FOSL2+JUND complex induces transcription of S100A2 [ExTRI, NTNU.Curated; PMID 22747445]
- FOS+JUN complex induces transcription of S100A2 [ExTRI, NTNU.Curated; PMID 22747445]
- FOS+JUNB complex induces transcription of S100A2 [ExTRI, NTNU.Curated; PMID 22747445]
- FOS+JUND complex induces transcription of S100A2 [ExTRI, NTNU.Curated; PMID 22747445]
- JUN complex induces transcription of S100A2 [ExTRI, NTNU.Curated; PMID 22747445]
- JUN (Transcription factor Jun) induces transcription of S100A2 [NTNU.Curated; PMID 22747445]
- JUNB complex induces transcription of S100A2 [ExTRI, NTNU.Curated; PMID 22747445]
- JUNB (Transcription factor JunB) induces transcription of S100A2 [ExTRI, NTNU.Curated; PMID 22747445]
- JUNB+JUND complex induces transcription of S100A2 [ExTRI, NTNU.Curated; PMID 22747445]
- JUND complex induces transcription of S100A2 [ExTRI, NTNU.Curated; PMID 22747445]
- JUN+JUNB complex induces transcription of S100A2 [ExTRI, NTNU.Curated; PMID 22747445]
- JUN+JUND complex induces transcription of S100A2 [ExTRI, NTNU.Curated; PMID 22747445]
- TP63 (Tumor protein 63) induces transcription of S100A2 [ARACNe-GTEx, ExTRI, NTNU.Curated, RegNetwork, TRED, DoRothEA confidence D; PMID 16449968]
- Binding partners, no direction known: S100A1 [HuRI, IntAct; PMID 25416956, 31515488, 32296183]; S100A2 [HINT, HPRD, HuRI, IntAct; PMID 10951287, 18394645, 22394450, 16189514, 25416956, 32296183]; S100A3 [HuRI, IntAct; PMID 32296183]; S100B [HINT, HuRI, IntAct; PMID 26871637, 25416956, 32296183]

Intercellular roles and location: extracellular, intracellular, ligand, secreted